A human gene variant entry

[Variations]
* mutations; OmimVar: 150000

[Networks]
* Glycogen metabolism (nt06017)

[Diseases]
* Glycogen storage disease type XI (H01946)

Name of this variant: LDHA deficiency
KEGG variant 3939v1, Homo sapiens
Type: Loss of function
Gene: LDHA  L-lactate dehydrogenase A chain isoform 1

[References]
* Maekawa M et al. Molecular characterization of genetic mutation in human lactate dehydrogenase-A (M) deficiency. Biochem Biophys Res Commun 168:677-82 (1990) PMID:2334430
